Ano7 (MGI:MGI:3052714)
GO-CAM causal activity model. Organism: Mus musculus.

Annotated activities:
- Ano7 has intracellularly calcium-gated chloride channel activity [PMID 20056604]
- Ano7 acts causally upstream of or within calcium activated phosphatidylcholine scrambling (occurs in fetal thymocyte) [PMID 23532839]
- Ano7 acts causally upstream of or within calcium activated galactosylceramide scrambling (occurs in fetal thymocyte) [PMID 23532839]
- Ano7 acts causally upstream of or within chloride transport [PMID 20056604]
- Ano7 acts causally upstream of or within calcium activated phosphatidylserine scrambling (occurs in fetal thymocyte) [PMID 23532839]
- Ano7 has not intracellularly calcium-gated chloride channel activity; occurs in experimentally modified cell in vitro [PMID 23532839]
- Ano7 has not intracellularly calcium-gated chloride channel activity; occurs in fetal thymocyte [PMID 23532839]
- Ano7 has phospholipid scramblase activity; occurs in experimentally modified cell in vitro [PMID 23532839]
- Ano7 has phospholipid scramblase activity; occurs in fetal thymocyte [PMID 23532839]
Other statements:
- Ano7 (located in intracellular anatomical structure) [PMID 20056604]
- Ano7 (located in nucleus) [PMID 20056604]
- Ano7 (located in plasma membrane) [PMID 14981236]